Organism: Homo sapiens
Source: UniProt family, subfamily

Members (5):
1. FMOD, KERA, LUM, OMD, PRELP

Category: SLRP class II